Pathway figure: Subtype‐specific GP pathway enrichment networks
Paper: Serum N‐glycan analysis in breast cancer patients – Relation to tumour biology and clinical outcome. Vilde D. Haakensen, et al. Mol Oncol. 2016 Jan;10(1):59-72. PMC5528923, F4
Automatic matches of the figure's words to Homo sapiens gene names (unchecked): GP2, GPR162, GP6, SNU13

Caption: Subtype‐specific GP pathway enrichment networks. A) Luminal A carcinomas only. B) Basal‐like carcinomas only. An edge in the network represents a significant association between the GP and the connected pathway. Red edge indicates a significant correlation between the GP and the pathway genes, and a blue edge indicates a significant anti‐correlation between the GP and the pathway genes. Glycan structures contributing to each peak are listed, underscoring the structure contributing most to the peak.
